13 reactions in ModelSEED biochemistry, ordered through shared intermediates.

1. H2O + GTP <=> PPi + Precursor Z
  GTP 8,9-lyase (cyclic pyranopterin monophosphate-forming), rxn16231; EC 4.1.99.18
2. H2O + Precursor Z + 2 Thiocarboxylated-MPT-synthases <=> Molybdopterin + 2 MPT-Synthases
  thiocarboxylated molybdopterin synthase:cyclic pyranopterin monophosphate sulfurtransferase, rxn24830; EC 2.8.1.12
3. ATP + H+ + Molybdopterin <=> PPi + Adenylated molybdopterin
  ATP:molybdopterin adenylyltransferase, rxn16574; EC 2.7.7.75; dG'0 -2.1 +/- 1.8 kcal/mol (dGPredictor)
4. H+ + Molybdate + Adenylated molybdopterin => H2O + AMP + Molybdoenzyme molybdenum cofactor
  adenylyl-molybdopterin:molybdate molybdate transferase (AMP-forming), rxn16583; EC 2.10.1.1
5. S-Adenosyl-L-methionine + GTP + Donor-H2 <=> L-Methionine + H+ + 5'-Deoxyadenosine + Acceptor + (8S)-3',8-cyclo-7,8-dihydroguanosine 5'-triphosphate
  unnamed reaction, rxn45425; EC 4.1.99.22
6. H2O + (8S)-3',8-cyclo-7,8-dihydroguanosine 5'-triphosphate <=> PPi + Precursor Z
  unnamed reaction, rxn45996; EC 4.6.1.17
7. H2O + Precursor Z + 2 Thiocarboxylated-MPT-synthases <=> 4 H+ + Molybdopterin + 2 Thi-S
  unnamed reaction, rxn41896; EC 2.8.1.12
8. ATP + H+ + Thi-S <=> PPi + Carboxyadenylated-MPT-synthases
  unnamed reaction, rxn44628; EC 2.7.7.80
9. H+ + Carboxyadenylated-MPT-synthases + Persulfurated-L-cysteine-desulfurases <=> AMP + L-Cysteine-Desulfurases + Thiocarboxylated-MPT-synthases
  adenylyltransferase and sulfurtransferase MOCS3, rxn22934; EC 2.8.1.11
10. L-Cysteine + L-Cysteine-Desulfurases <=> L-Alanine + H+ + Persulfurated-L-cysteine-desulfurases
  IscS, rxn26037; EC 2.8.1.7
11. ATP + MPT-Synthases <=> PPi + Carboxyadenylated-MPT-synthases
  adenylyltransferase and sulfurtransferase MOCS3, rxn21729; EC 2.7.7.80
12. C15812 + Carboxyadenylated-MPT-synthases + Donor-H2 <=> AMP + H+ + Acceptor + L-Cysteine-Desulfurases + Thiocarboxylated-MPT-synthases
  unnamed reaction, rxn47008; EC 2.8.1.11
13. L-Cysteine + L-Cysteine-Desulfurases <=> L-Alanine + C15812
  L-cysteine:[enzyme cysteine] sulfurtransferase, rxn42413

Name of this MetaCyc pathway: molybdenum cofactor biosynthesis
Classes: Cofactor, Prosthetic Group, Electron Carrier, and Vitamin Biosynthesis
Contains: L-alanine biosynthesis III